MNXR194163: reaction in the MetaNetX namespace

Reaction: octadecanoyl-CoA + sphinga-4E,14Z-dienine = N-octadecanoyl-sphinga-4E,14Z-dienine + H(+) + CoA
Mass and charge balanced.
Compounds:
- octadecanoyl-CoA (MNXM1104352; chebi:57394), C39H66N7O17P3S, charge -4, SMILES CCCCCCCCCCCCCCCCCC(=O)SCCNC(=O)CCNC(=O)[C@H](O)C(C)(C)COP(=O)([O-])OP(=O)([O-])OC[C@H]1O[C@@H](N2C=NC3=C2N=CN=C3N)[C@H](O)[C@@H]1OP(=O)([O-])[O-]
- sphinga-4E,14Z-dienine (MNXM37763; chebi:83568), C18H36NO2, charge 1, SMILES CCC/C=C\CCCCCCCC/C=C/[C@@H](O)[C@@H]([NH3+])CO
- N-octadecanoyl-sphinga-4E,14Z-dienine (MNXM1129936; chebi:136461), C36H69NO3, charge 0, SMILES CCC/C=C\CCCCCCCC/C=C/[C@@H](O)[C@H](CO)NC(=O)CCCCCCCCCCCCCCCCC
- H(+) (MNXM1; mnx:PROTON), H, charge 1, SMILES [H+]
- CoA (MNXM727276; chebi:57287), C21H32N7O16P3S, charge -4, SMILES CC(C)(COP(=O)([O-])OP(=O)([O-])OC[C@H]1O[C@@H](N2C=NC3=C2N=CN=C3N)[C@H](O)[C@@H]1OP(=O)([O-])[O-])[C@@H](O)C(=O)NCCC(=O)NCCS

The same reaction in each source database:
- Rhea 63920: sphinga-4E,14Z-dienine + octadecanoyl-CoA = N-octadecanoyl-sphinga-4E,14Z-dienine + CoA + H(+)
